ROG3 (SGD:S000001918)
Organism: Saccharomyces cerevisiae S288C
Type: Gene Ontology causal activity model

Annotated activities:
- ROG3 acts in positive regulation of receptor internalization (input STE2) [genetic interaction: PMID 24820415]
- ROG3 acts in cellular response to pheromone (part of conjugation with cellular fusion) [mutant phenotype: PMID 24820415]
- ROG3 has ubiquitin protein ligase binding; input RSP5 [mutant phenotype, physical interaction: PMID 18976803, PMID 24820415]
Other statements:
- ROG3 (located in cytosol) [high throughput direct assay: PMID 26928762]